MNXR02: H+ exchange

Reaction: H(+) (MNXM1) [side 1] = H(+) (MNXM1) [side 2]
Mass and charge balanced. Transport between compartments.
Compounds:
- H(+) (MNXM1; mnx:PROTON), H, charge 1, SMILES [H+]

The same reaction in each source database:
- BiGG EX_h_e (H+ exchange): H+ [model boundary] = H+ [extracellular]
- MetaNetX MNXR02:
